Text mining of the figure suggests these Drosophila melanogaster genes: ort, KFase, CR

Caption: The KP is the major route of tryptophan (TRP) degradation in mammals, with >95% of the essential amino acid degraded through the pathway. TRP is metabolised by IDO1/2 or TDO2 to produce L-kynurenine (L-KYN). L-KYN is metabolised through two distinct branches of the pathway; by kynurenine aminotransferases (KATs) to produce kynurenine acid (KYNA) or by KMO to produce 3-hydroxykynurenine (3-HK), 3-hydroxyanthranillic acid (3-HANA), quinolinic acid (QUIN) and ultimately nicotinamide adenosine dinucleotide (NAD+). Genes encoding enzymes in Drosophila are in red text. Flies lack homologues for 3-hydroxyanthranilic acid (3-HAO) and quinolinic acid phosphoribosyltransferase (QPRT), so the pathway is uncoupled from NAD+synthesis in flies. 3-HK is converted into the brown ommochrome pigment xanthommatin by phenoxazinone synthetase (cardinal) in Drosophila.
Paper: A novel role for kynurenine 3-monooxygenase in mitochondrial dynamics. Daniel C. Maddison, et al. PLoS Genet. 2020 Nov;16(11):e1009129. PMC7654755, Fig 1
Pathway figure: Novel role for kynurenine 3-monooxygenase in mitochondrial dynamics
